The proposed cardioprotective mechanism of hydrogen after CIH exposure
Hydrogen Attenuates Chronic Intermittent Hypoxia-Induced Cardiac Hypertrophy by Regulating Iron Metabolism. Jixian Song, et al. Curr Issues Mol Biol. 2023 Dec;45(12). PMC10742465, F7

A schematic representation of the proposed cardioprotective mechanism of hydrogen after CIH exposure. On the one hand, hydrogen attenuated ROS levels through the Keap-1/Nrf2 signaling pathway. On the other hand, hydrogen could inhibit iron overload-induced ROS generation and oxidative damage by adjusting hepcidin-FPN1, and HIF-1α-related IRPs’ signaling pathways

Candidate Homo sapiens genes, from OCR of the figure and alias matching: FES, FBXL5, KEAP1
